Automatic matches of the figure's words to Homo sapiens gene names (unchecked): GLI1, SUFU, GLI3, PTCH1, GLI2, SHH, SMO
Automatic matches of the figure's words to Mus musculus gene names (unchecked): Gli1, Sufu, Gli3, Ptch1, Gli2, Shh, Smo

Caption: The hedgehog signaling pathway. (Top—Stage 1): to initiate hedgehog signaling, the secreting cell cleaves the Shh protein into two domains: N-Shh and C-Shh. N-Shh is then secreted into the extracellular domain. (Left—Stage 2): cells that have not yet been targeted by Shh exist in an “OFF State”. In this state, PTCH1 inhibits Smo, which allows SUFU to bind the Gli proteins, keeping them in an inactive state. Gli3 forms a repressor complex with GSK-3β, whilst Gli1 and Gli2 are marked for degradation. The repressor complex translocates to the nucleus, where it represses gene transcription. (Right—Stage 3): once the N-Shh has bound to the transmembrane protein PTCH1, cells transition into an “ON State”. In this state, PTCH1 no longer inhibits Smo, which in turn stops SUFU-mediated inactivation of the Gli proteins. This impedes the formation of the repressor complex and allows Gli1 and Gli2 to form an activation complex, which translocates to the nucleus and activates the transcription of target genes.
Paper: The Role of Small Molecules and Their Effect on the Molecular Mechanisms of Early Retinal Organoid Development. Philip E. Wagstaff, et al. Int J Mol Sci. 2021 Jul;22(13):7081. PMC8268497, F2
Pathway figure: Small Molecules and Their Effect on the Molecular Mechanisms of Early Retinal Organoid Development
